Possible Homo sapiens genes, matched automatically to the figure's text: EPOP, ME1, ME2, ME3, AEBP2, MTF2
Possible Mus musculus genes, matched automatically to the figure's text: Eed, Suz12, Ezh2, Epop, Me1, Me2, Me3, Aebp2, Mtf2

Caption: PRC2 consists of 4 main subunits, EZH2, SUZ12, EED, and RbAp46/48. Binding of accessory subunits is shown in the upper frame. PRC2 binds and methylates the 27th lysine on histone H3 resulting in chromatin compaction. Key transcription factors and cell signaling pathway components are potential targets of repression downstream of PRC2 binding and H3K27me3 modification.
Paper: Polycomb Repressive Complex 2: A Dimmer Switch of Gene Regulation in Calvarial Bone Development. Timothy Nehila, et al. Curr Osteoporos Rep. ;18(4):378-387. PMC7467536, F1
Pathway figure: PRC2 core and accessory proteins and downstream effects
